myristoyl-D-asparaginyl-butan-2-aminyl-malonyl-1-aminocyclopropane-1-carboxyl-acetate (cpd46956) in ModelSEED biochemistry

formula C31H51N4O8, charge -1, mass 607.766; SMILES CCCCCCCCCCCCCC(=O)N[C@H](CC(N)=O)C(=O)N[C@@H](C)CCC(=O)CC(=O)NC1(C(=O)CC(=O)[O-])CC1; InChIKey WPHTULBEUKYPTD-LADGPHEKSA-M

MetaCyc CPD-22729

Formed in:
- H2O + myristoyl-D-asparaginyl-butan-2-aminyl-malonyl-1-aminocyclopropane-1-carboxyl-acetyl-glycine <=> Glycine + myristoyl-D-asparaginyl-butan-2-aminyl-malonyl-1-aminocyclopropane-1-carboxyl-acetate (rxn57191)
Consumed in:
- H+ + myristoyl-D-asparaginyl-butan-2-aminyl-malonyl-1-aminocyclopropane-1-carboxyl-acetate + myristoyl-D-asparaginyl-butan-2-aminyl-malonyl-1-aminocyclopropane-1-carboxyl-acetyl-aminomethyl-1,3-thiazole-4-carboxy-2-(aminomethyl)-1,3-thiazole-4-carboxyl-glycyl-[ClbO polyketide synthase] <=> CO2 + precolibactin 1491 + a holo [ClbO polyketide synthase] (rxn58143)